ASP3-3 (SGD:S000004148)
GO-CAM causal activity model. Organism: Saccharomyces cerevisiae S288C.

Annotated activities:
- ASP3-3 has asparaginase activity [direct assay: PMID 238936]
- ASP3-3 acts in L-asparagine catabolic process [direct assay: PMID 3042786]
- ASP3-3 acts in cellular response to nitrogen starvation [direct assay: PMID 3042786]
Other statements:
- ASP3-3 (located in cell wall-bounded periplasmic space) [direct assay: PMID 238936]